Relations of Homo sapiens POR in HumanCyc, through Pathway Commons
These relations were computed from reaction records, so a cited paper may support only one of the underlying steps.

POR catalyses a step that follows the step catalysed by DHCR24 [PMID 11519011, 21147774]; DHCR7 [PMID 9465114, 9634533, 9653161, 9683613, 21147774].
POR catalyses a step that precedes the step catalysed by HSD3B7 [PMID 21147774].
POR controls consumption of 5,6-trans-vitamin D3 [PMID 15128933, 15465040, 18511070]; cholesterol [PMID 21147774].
POR controls production of 7alpha-hydroxycholesterol [PMID 21147774]; calcidiol [PMID 15128933, 15465040, 18511070].
POR is in a complex with CYP2R1; CYP7A1.